Text mining of the figure suggests these Homo sapiens genes: SHH, CDX2, IFNG, MSC

Caption: Model of H. pylori interference with the SHH signaling pathway. a Infection with H. pylori induces a loss of SHH-expressing parietal cells (1). Loss of SHH might involve H. pylori-induced CDX2 expression, which then binds the SHH gene promoter leading to SHH downregulation (2) and to a dysfunction of parietal cells (8). Downregulation of SHH has also been associated with hypermethylation of the promoters of hedgehog signaling genes (3). The negative effect of H. pylori on SHH expression involves NF-κB activity (4) that induces the expression of cytokines to reduce SHH gene expression (5). On the other hand, SHH can be upregulated in response to calcium and PKC activity (11), which leads to the activation of GLI expression to enhance schlafen-4 (6) or increases H+/K+-ATPase gene expression (10). A positive effect of SHH on cytokine expression was observed (7), which could contribute to the NF-κB responses. H. pylori-induced proinflammatory cytokines further the dysfunction of parietal cells to inhibit gastric acid production (9), while an increased SHH expression promotes anti-apoptotic effect and proliferation (12). b H. pylori-increased SHH can function as a chemoattractant for macrophages and BM-MSCs. IFNγ-induced MSC proliferation required SHH secretion via an autocrine regulatory mechanism and appears to be involved in the repopulation of the inflamed tissue
Paper: From inflammation to gastric cancer – the importance of Hedgehog/GLI signaling in Helicobacter pylori-induced chronic inflammatory and neoplastic diseases. Silja Wessler, et al. Cell Commun Signal. 2017;15:15. PMC5397778, F3
Pathway figure: Helicobacter pylori-induced chronic inflammatory and neoplastic diseases
